homoserine kinase
Rhea reaction RHEA:13985 (part 1 of 2)

Enzyme classification: EC 2.7.1.39, homoserine kinase
Equation: L-homoserine + ATP = O-phospho-L-homoserine + ADP + H(+)
Left side:
- L-homoserine [L-homoserine zwitterion]: CHEBI:57476; formula C4H9NO3, charge 0; SMILES [NH3+][C@@H](CCO)C(=O)[O-]
- ATP [ATP(4−)]: CHEBI:30616; formula C10H12N5O13P3, charge -4; SMILES Nc1ncnc2c1ncn2[C@@H]1O[C@H](COP(=O)([O-])OP(=O)([O-])OP(=O)([O-])[O-])[C@@H](O)[C@H]1O
Right side:
- O-phospho-L-homoserine [O-phosphonato-L-homoserine(2−)]: CHEBI:57590; formula C4H8NO6P, charge -2; SMILES [NH3+][C@@H](CCOP(=O)([O-])[O-])C(=O)[O-]
- ADP [ADP(3−)]: CHEBI:456216; formula C10H12N5O10P2, charge -3; SMILES Nc1ncnc2c1ncn2[C@@H]1O[C@H](COP(=O)([O-])OP(=O)([O-])[O-])[C@@H](O)[C@H]1O
- H(+) [hydron]: CHEBI:15378; formula H, charge 1; SMILES [H+]
Reaction SMILES (left to right): [NH3+][C@@H](CCO)C(=O)[O-].NC1=NC=NC2=C1N=CN2[C@@H]1O[C@H](COP(=O)([O-])OP(=O)([O-])OP(=O)([O-])[O-])[C@@H](O)[C@H]1O>>[NH3+][C@@H](CCOP(=O)([O-])[O-])C(=O)[O-].NC1=NC=NC2=C1N=CN2[C@@H]1O[C@H](COP(=O)([O-])OP(=O)([O-])[O-])[C@@H](O)[C@H]1O.[H+]
Status: approved, chemically balanced.
Gene Ontology function: GO:0004413 homoserine kinase activity
Cross-references: EcoCyc HOMOSERKIN-RXN; MetaCyc HOMOSERKIN-RXN; KEGG R01771

Enzymes curated in Swiss-Prot (440 proteins, 440 organisms):
- Escherichia coli (strain K12): thrB, Homoserine kinase (P00547; experimental; PMID:8973190)
- Methanococcus maripaludis (strain DSM 14266 / JCM 13030 / NBRC 101832 / S2 / LL): thrB, Homoserine kinase (Q6M0H5; experimental; PMID:19761441)
- Saccharomyces cerevisiae (strain ATCC 204508 / S288c) (Baker's yeast): THR1, Homoserine kinase (P17423; physiological direction left-to-right; experimental; PMID:2165904)
- Acidiphilium cryptum (strain JF-5): thrB, Homoserine kinase (A5FZ25; by sequence model)
- Aeropyrum pernix (strain ATCC 700893 / DSM 11879 / JCM 9820 / NBRC 100138 / K1): thrB, Homoserine kinase (Q9YA72; by sequence model)
- Afipia carboxidovorans (strain ATCC 49405 / DSM 1227 / KCTC 32145 / OM5) (Oligotropha carboxidovorans): thrB, Homoserine kinase (B6JJ40; by sequence model)
- Agrobacterium fabrum (strain C58 / ATCC 33970) (Agrobacterium tumefaciens (strain C58)): thrB, Homoserine kinase (Q8UHA8; by sequence model)
- Aliarcobacter butzleri (strain RM4018) (Arcobacter butzleri): thrB, Homoserine kinase (A8EWD5; by sequence model)
- Aliivibrio fischeri (strain ATCC 700601 / ES114) (Vibrio fischeri): thrB, Homoserine kinase (Q5E2Y4; by sequence model)
- Aliivibrio fischeri (strain MJ11) (Vibrio fischeri): thrB, Homoserine kinase (B5FAK1; by sequence model)
- Aliivibrio salmonicida (strain LFI1238) (Vibrio salmonicida (strain LFI1238)): thrB, Homoserine kinase (B6EKY7; by sequence model)
- Alkaliphilus metalliredigens (strain QYMF): thrB, Homoserine kinase (A6TKS7; by sequence model)
- Alkaliphilus oremlandii (strain OhILAs) (Clostridium oremlandii (strain OhILAs)): thrB, Homoserine kinase (A8MI61; by sequence model)
- Aquifex aeolicus (strain VF5): thrB, Homoserine kinase (O67332)
- Arabidopsis thaliana (Mouse-ear cress): HSK, Homoserine kinase (Q8L7R2; physiological direction left-to-right; curator inference; PMID:15703056)
- Azorhizobium caulinodans (strain ATCC 43989 / DSM 5975 / JCM 20966 / LMG 6465 / NBRC 14845 / NCIMB 13405 / ORS 571): thrB, Homoserine kinase (A8HX69; by sequence model)
- Bacillus anthracis: thrB, Homoserine kinase (Q81RS0; by sequence model)
- Bacillus anthracis (strain A0248): thrB, Homoserine kinase (C3P7F5; by sequence model)
- Bacillus anthracis (strain CDC 684 / NRRL 3495): thrB, Homoserine kinase (C3L5M2; by sequence model)
- Bacillus cereus (strain 03BB102): thrB, Homoserine kinase (C1ER94; by sequence model)
- Bacillus cereus (strain AH187): thrB, Homoserine kinase (B7HNB7; by sequence model)
- Bacillus cereus (strain AH820): thrB, Homoserine kinase (B7JKG2; by sequence model)
- Bacillus cereus (strain ATCC 10987 / NRS 248): thrB, Homoserine kinase (Q739T5; by sequence model)
- Bacillus cereus (strain ATCC 14579 / DSM 31 / CCUG 7414 / JCM 2152 / NBRC 15305 / NCIMB 9373 / NCTC 2599 / NRRL B-3711): thrB, Homoserine kinase (Q81EK4; by sequence model)
- Bacillus cereus (strain B4264): thrB, Homoserine kinase (B7HJ93; by sequence model)
- Bacillus cereus (strain G9842): thrB, Homoserine kinase (B7IT85; by sequence model)
- Bacillus cereus (strain Q1): thrB, Homoserine kinase (B9IXW1; by sequence model)
- Bacillus cereus (strain ZK / E33L): thrB, Homoserine kinase (Q63CI8; by sequence model)
- Bacillus cytotoxicus (strain DSM 22905 / CIP 110041 / 391-98 / NVH 391-98): thrB, Homoserine kinase (A7GNV5; by sequence model)
- Bacillus licheniformis (strain ATCC 14580 / DSM 13 / JCM 2505 / CCUG 7422 / NBRC 12200 / NCIMB 9375 / NCTC 10341 / NRRL NRS-1264 / Gibson 46): thrB, Homoserine kinase (Q65FC4; by sequence model)
- Bacillus mycoides (strain KBAB4) (Bacillus weihenstephanensis): thrB, Homoserine kinase (A9VQT3; by sequence model)
- Bacillus pumilus (strain SAFR-032): thrB, Homoserine kinase (A8FH24; by sequence model)
- Bacillus subtilis (strain 168): thrB, Homoserine kinase (P04948)
- Bacillus thuringiensis (strain Al Hakam): thrB, Homoserine kinase (A0RCX4; by sequence model)
- Bacillus thuringiensis subsp. konkukian (strain 97-27): thrB, Homoserine kinase (Q6HJZ3; by sequence model)
- Bacillus velezensis (strain DSM 23117 / BGSC 10A6 / LMG 26770 / FZB42) (Bacillus amyloliquefaciens subsp. plantarum): thrB, Homoserine kinase (A7Z8E0; by sequence model)
- Bartonella henselae (strain ATCC 49882 / DSM 28221 / CCUG 30454 / Houston 1) (Rochalimaea henselae): thrB, Homoserine kinase (Q6G4C4; by sequence model)
- Bartonella tribocorum (strain DSM 28219 / CCUG 45778 / CIP 105476 / IBS 506): thrB, Homoserine kinase (A9IQR2; by sequence model)
- Beijerinckia indica subsp. indica (strain ATCC 9039 / DSM 1715 / NCIMB 8712): thrB, Homoserine kinase (B2IHG2; by sequence model)
- Blochmanniella floridana: thrB, Homoserine kinase (Q7VQL6; by sequence model)
- Blochmanniella pennsylvanica (strain BPEN): thrB, Homoserine kinase (Q493S9; by sequence model)
- Bradyrhizobium diazoefficiens (strain JCM 10833 / BCRC 13528 / IAM 13628 / NBRC 14792 / USDA 110): thrB, Homoserine kinase (Q89UU4; by sequence model)
- Bradyrhizobium sp. (strain BTAi1 / ATCC BAA-1182): thrB, Homoserine kinase (A5EAL1; by sequence model)
- Bradyrhizobium sp. (strain ORS 278): thrB, Homoserine kinase (A4Z217; by sequence model)
- Brucella abortus (strain 2308): thrB, Homoserine kinase (Q2YMI4; by sequence model)
- Brucella abortus (strain S19): thrB, Homoserine kinase (B2S9X0; by sequence model)
- Brucella abortus biovar 1 (strain 9-941): thrB, Homoserine kinase (Q57EP5; by sequence model)
- Brucella anthropi (strain ATCC 49188 / DSM 6882 / CCUG 24695 / JCM 21032 / LMG 3331 / NBRC 15819 / NCTC 12168 / Alc 37) (Ochrobactrum anthropi): thrB, Homoserine kinase (A6WWG7; by sequence model)
- Brucella canis (strain ATCC 23365 / NCTC 10854 / RM-666): thrB, Homoserine kinase (A9M8Z9; by sequence model)
- Brucella melitensis biotype 1 (strain ATCC 23456 / CCUG 17765 / NCTC 10094 / 16M): thrB, Homoserine kinase (Q8YFR2; by sequence model)
- Brucella melitensis biotype 2 (strain ATCC 23457): thrB, Homoserine kinase (C0RHI3; by sequence model)
- Brucella ovis (strain ATCC 25840 / 63/290 / NCTC 10512): thrB, Homoserine kinase (A5VP46; by sequence model)
- Brucella suis (strain ATCC 23445 / NCTC 10510): thrB, Homoserine kinase (B0CKG1; by sequence model)
- Brucella suis biovar 1 (strain 1330): thrB, Homoserine kinase (Q8G256; by sequence model)
- Buchnera aphidicola subsp. Acyrthosiphon pisum (strain 5A): thrB, Homoserine kinase (B8D8Z2; by sequence model)
- Buchnera aphidicola subsp. Acyrthosiphon pisum (strain APS) (Acyrthosiphon pisum symbiotic bacterium): thrB, Homoserine kinase (O66132; by sequence model)
- Buchnera aphidicola subsp. Acyrthosiphon pisum (strain Tuc7): thrB, Homoserine kinase (B8D797; by sequence model)
- Buchnera aphidicola subsp. Baizongia pistaciae (strain Bp): thrB, Homoserine kinase (P59568; by sequence model)
- Buchnera aphidicola subsp. Cinara cedri (strain Cc): thrB, Homoserine kinase (Q057U7; by sequence model)
- Buchnera aphidicola subsp. Schizaphis graminum (strain Sg): thrB, Homoserine kinase (Q8K9V0; by sequence model)
- Burkholderia ambifaria (strain ATCC BAA-244 / DSM 16087 / CCUG 44356 / LMG 19182 / AMMD) (Burkholderia cepacia (strain AMMD)): thrB, Homoserine kinase (Q0BAN2; by sequence model)
- Burkholderia ambifaria (strain MC40-6): thrB, Homoserine kinase (B1Z151; by sequence model)
- Burkholderia cenocepacia (strain ATCC BAA-245 / DSM 16553 / LMG 16656 / NCTC 13227 / J2315 / CF5610) (Burkholderia cepacia (strain J2315)): thrB, Homoserine kinase (B4EN17; by sequence model)
- Burkholderia cenocepacia (strain HI2424): thrB, Homoserine kinase (A0AYX8; by sequence model)
- Burkholderia lata (strain ATCC 17760 / DSM 23089 / LMG 22485 / NCIMB 9086 / R18194 / 383): thrB, Homoserine kinase (Q393M6; by sequence model)
- Burkholderia mallei (strain ATCC 23344): thrB, Homoserine kinase (Q62DV9; by sequence model)
- Burkholderia mallei (strain NCTC 10229): thrB, Homoserine kinase (A2S0L3; by sequence model)
- Burkholderia mallei (strain NCTC 10247): thrB, Homoserine kinase (A3MBA7; by sequence model)
- Burkholderia mallei (strain SAVP1): thrB, Homoserine kinase (A1UYM9; by sequence model)
- Burkholderia multivorans (strain ATCC 17616 / 249): thrB, Homoserine kinase (A9ANP0; by sequence model)
- Burkholderia orbicola (strain AU 1054): thrB, Homoserine kinase (Q1BLX6; by sequence model)
- Burkholderia orbicola (strain MC0-3): thrB, Homoserine kinase (B1K3U1; by sequence model)
- Burkholderia pseudomallei (strain 1106a): thrB, Homoserine kinase (A3P7Z0; by sequence model)
- Burkholderia pseudomallei (strain 1710b): thrB, Homoserine kinase (Q3JK86; by sequence model)
- Burkholderia pseudomallei (strain 668): thrB, Homoserine kinase (A3NMH8; by sequence model)
- Burkholderia pseudomallei (strain K96243): thrB, Homoserine kinase (Q63JD9; by sequence model)
- Burkholderia thailandensis (strain ATCC 700388 / DSM 13276 / CCUG 48851 / CIP 106301 / E264): thrB, Homoserine kinase (Q2T7P9; by sequence model)
- Burkholderia vietnamiensis (strain G4 / LMG 22486) (Burkholderia cepacia (strain R1808)): thrB, Homoserine kinase (A4JLS0; by sequence model)
- Caldanaerobacter subterraneus subsp. tengcongensis (strain DSM 15242 / JCM 11007 / NBRC 100824 / MB4) (Thermoanaerobacter tengcongensis): thrB, Homoserine kinase (Q8R711; by sequence model)
- Caldicellulosiruptor bescii (strain ATCC BAA-1888 / DSM 6725 / KCTC 15123 / Z-1320) (Anaerocellum thermophilum): thrB, Homoserine kinase (B9ML57; by sequence model)
- Caldicellulosiruptor saccharolyticus (strain ATCC 43494 / DSM 8903 / Tp8T 6331): thrB, Homoserine kinase (A4XI71; by sequence model)
- Campylobacter concisus (strain 13826): thrB, Homoserine kinase (A7ZC67; by sequence model)
- Campylobacter fetus subsp. fetus (strain 82-40): thrB, Homoserine kinase (A0RQZ6; by sequence model)
- Campylobacter hominis (strain ATCC BAA-381 / DSM 21671 / CCUG 45161 / LMG 19568 / NCTC 13146 / CH001A): thrB, Homoserine kinase (A7I3V2; by sequence model)
- Campylobacter jejuni (strain RM1221): thrB, Homoserine kinase (Q5HX32; by sequence model)
- Campylobacter jejuni subsp. doylei (strain ATCC BAA-1458 / RM4099 / 269.97): thrB, Homoserine kinase (A7H1L3; by sequence model)
- Campylobacter jejuni subsp. jejuni serotype O:2 (strain ATCC 700819 / NCTC 11168): thrB, Homoserine kinase (Q9PIZ3; by sequence model)
- Campylobacter jejuni subsp. jejuni serotype O:23/36 (strain 81-176): thrB, Homoserine kinase (A1VXL7; by sequence model)
- Campylobacter jejuni subsp. jejuni serotype O:6 (strain 81116 / NCTC 11828): thrB, Homoserine kinase (A8FJT9; by sequence model)
- Campylobacter lari (strain RM2100 / D67 / ATCC BAA-1060): thrB, Homoserine kinase (B9KEU8; by sequence model)
- Candida albicans (strain SC5314 / ATCC MYA-2876) (Yeast): THR1, Homoserine kinase (Q92209; physiological direction left-to-right; by similarity)
- Carboxydothermus hydrogenoformans (strain ATCC BAA-161 / DSM 6008 / Z-2901): thrB, Homoserine kinase (Q3AAV5; by sequence model)
- Caulobacter sp. (strain K31): thrB, Homoserine kinase (B0T024; by sequence model)
- Caulobacter vibrioides (strain ATCC 19089 / CIP 103742 / CB 15) (Caulobacter crescentus): thrB, Homoserine kinase (Q9A342; by sequence model)
- Caulobacter vibrioides (strain NA1000 / CB15N) (Caulobacter crescentus): thrB, Homoserine kinase (B8H4W6; by sequence model)
- Chelativorans sp. (strain BNC1): thrB, Homoserine kinase (Q11KC6; by sequence model)
- Chlorobaculum tepidum (strain ATCC 49652 / DSM 12025 / NBRC 103806 / TLS) (Chlorobium tepidum): thrB, Homoserine kinase (Q8KAW7; by sequence model)
- Chlorobium phaeobacteroides (strain BS1): thrB, Homoserine kinase (B3EL38; by sequence model)
- Chlorobium phaeobacteroides (strain DSM 266 / SMG 266 / 2430): thrB, Homoserine kinase (A1BJF6; by sequence model)
- Chlorobium phaeovibrioides (strain DSM 265 / 1930) (Prosthecochloris vibrioformis (strain DSM 265)): thrB, Homoserine kinase (A4SGN0; by sequence model)
- Chloroherpeton thalassium (strain ATCC 35110 / GB-78): thrB, Homoserine kinase (B3QWX6; by sequence model)
- Citrobacter koseri (strain ATCC BAA-895 / CDC 4225-83 / SGSC4696): thrB, Homoserine kinase (A8ALV4; by sequence model)
- Clavibacter michiganensis subsp. michiganensis (strain NCPPB 382): thrB, Homoserine kinase (A5CQ46; by sequence model)
- Clostridium acetobutylicum (strain ATCC 824 / DSM 792 / JCM 1419 / IAM 19013 / LMG 5710 / NBRC 13948 / NRRL B-527 / VKM B-1787 / 2291 / W): thrB, Homoserine kinase (Q97JN8; by sequence model)
- Clostridium beijerinckii (strain ATCC 51743 / NCIMB 8052) (Clostridium acetobutylicum): thrB, Homoserine kinase (A6LSZ4; by sequence model)
- Clostridium botulinum (strain 657 / Type Ba4): thrB, Homoserine kinase (C3KW44; by sequence model)
- Clostridium botulinum (strain ATCC 19397 / Type A): thrB, Homoserine kinase (A7FUE5; by sequence model)
- Clostridium botulinum (strain Alaska E43 / Type E3): thrB, Homoserine kinase (B2UX33; by sequence model)
- Clostridium botulinum (strain Eklund 17B / Type B): thrB, Homoserine kinase (B2TPC7; by sequence model)
- Clostridium botulinum (strain Hall / ATCC 3502 / NCTC 13319 / Type A): thrB, Homoserine kinase (A5I2A9; by sequence model)
- Clostridium botulinum (strain Kyoto / Type A2): thrB, Homoserine kinase (C1FNA5; by sequence model)
- Clostridium botulinum (strain Langeland / NCTC 10281 / Type F): thrB, Homoserine kinase (A7GDW6; by sequence model)
- Clostridium botulinum (strain Loch Maree / Type A3): thrB, Homoserine kinase (B1KS25; by sequence model)
- Clostridium botulinum (strain Okra / Type B1): thrB, Homoserine kinase (B1ILR0; by sequence model)
- Clostridium kluyveri (strain ATCC 8527 / DSM 555 / NBRC 12016 / NCIMB 10680 / K1): thrB, Homoserine kinase (A5N6I0; by sequence model)
- Clostridium novyi (strain NT): thrB, Homoserine kinase (A0Q3H1; by sequence model)
- Clostridium tetani (strain Massachusetts / E88): thrB, Homoserine kinase (Q891L4; by sequence model)
- Corynebacterium aurimucosum (strain ATCC 700975 / DSM 44827 / CIP 107346 / CN-1) (Corynebacterium nigricans): thrB, Homoserine kinase (C3PFP1; by sequence model)
- Corynebacterium diphtheriae (strain ATCC 700971 / NCTC 13129 / Biotype gravis): thrB, Homoserine kinase (Q6NHU3; by sequence model)
- Corynebacterium efficiens (strain DSM 44549 / YS-314 / AJ 12310 / JCM 11189 / NBRC 100395): thrB, Homoserine kinase (Q8FQ44; by sequence model)
- Corynebacterium glutamicum (strain ATCC 13032 / DSM 20300 / JCM 1318 / BCRC 11384 / CCUG 27702 / LMG 3730 / NBRC 12168 / NCIMB 10025 / NRRL B-2784 / 534): thrB, Homoserine kinase (P07128)
- Corynebacterium glutamicum (strain R): thrB, Homoserine kinase (A4QDE5; by sequence model)
- Corynebacterium jeikeium (strain K411): thrB, Homoserine kinase (Q4JUI5; by sequence model)
- Corynebacterium kroppenstedtii (strain DSM 44385 / JCM 11950 / CIP 105744 / CCUG 35717): thrB, Homoserine kinase (C4LJM9; by sequence model)
- Corynebacterium urealyticum (strain ATCC 43042 / DSM 7109): thrB, Homoserine kinase (B1VFW6; by sequence model)
- Crocosphaera subtropica (strain ATCC 51142 / BH68) (Cyanothece sp. (strain ATCC 51142)): thrB, Homoserine kinase (B1WP79; by sequence model)
- Cronobacter sakazakii (strain ATCC BAA-894) (Enterobacter sakazakii): thrB, Homoserine kinase (A7MIJ7; by sequence model)
- Cryptococcus neoformans (strain H99 / ATCC 208821 / CBS 10515 / FGSC 9487) (Cryptococcus neoformans var. grubii serotype A): THR1, Homoserine kinase (J9VU26; physiological direction left-to-right; by similarity)
- Cupriavidus metallidurans (strain ATCC 43123 / DSM 2839 / NBRC 102507 / CH34) (Ralstonia metallidurans): thrB, Homoserine kinase (Q1LK22; by sequence model)
- Cupriavidus necator (strain ATCC 17699 / DSM 428 / KCTC 22496 / NCIMB 10442 / H16 / Stanier 337) (Ralstonia eutropha): thrB, Homoserine kinase (Q0K848; by sequence model)
- Cupriavidus pinatubonensis (strain JMP 134 / LMG 1197) (Cupriavidus necator (strain JMP 134)): thrB, Homoserine kinase (Q474D4; by sequence model)
- Cupriavidus taiwanensis (strain DSM 17343 / BCRC 17206 / CCUG 44338 / CIP 107171 / LMG 19424 / R1) (Ralstonia taiwanensis (strain LMG 19424)): thrB, Homoserine kinase (B3R5F6; by sequence model)
- Cutibacterium acnes (strain DSM 16379 / KPA171202) (Propionibacterium acnes): thrB, Homoserine kinase (Q6A8B2; by sequence model)
- Deinococcus radiodurans (strain ATCC 13939 / DSM 20539 / JCM 16871 / CCUG 27074 / LMG 4051 / NBRC 15346 / NCIMB 9279 / VKM B-1422 / R1): thrB, Homoserine kinase (Q9RRU5; by sequence model)
- Desulfitobacterium hafniense (strain DSM 10664 / DCB-2): thrB, Homoserine kinase (B8FU92; by sequence model)
- Desulfitobacterium hafniense (strain Y51): thrB, Homoserine kinase (Q24XU1; by sequence model)
- Edwardsiella ictaluri (strain 93-146): thrB, Homoserine kinase (C5B7K5; by sequence model)
- Enterococcus faecalis (strain ATCC 700802 / V583): thrB, Homoserine kinase (Q831T0; by sequence model)
- Erwinia tasmaniensis (strain DSM 17950 / CFBP 7177 / CIP 109463 / NCPPB 4357 / Et1/99): thrB, Homoserine kinase (B2VH20; by sequence model)
- Escherichia coli (strain 55989 / EAEC): thrB, Homoserine kinase (B7L4C8; by sequence model)
- Escherichia coli (strain ATCC 8739 / DSM 1576 / NBRC 3972 / NCIMB 8545 / WDCM 00012 / Crooks): thrB, Homoserine kinase (B1IRH0; by sequence model)
- Escherichia coli (strain K12 / DH10B): thrB, Homoserine kinase (B1XBC8; by sequence model)
- Escherichia coli (strain K12 / MC4100 / BW2952): thrB, Homoserine kinase (C4ZPT0; by sequence model)
- Escherichia coli (strain SE11): thrB, Homoserine kinase (B6HZ00; by sequence model)
- Escherichia coli (strain SMS-3-5 / SECEC): thrB, Homoserine kinase (B1LFT4; by sequence model)
- Escherichia coli (strain UTI89 / UPEC): thrB, Homoserine kinase (Q1RGK1; by sequence model)
- Escherichia coli O127:H6 (strain E2348/69 / EPEC): thrB, Homoserine kinase (B7UI48; by sequence model)
- Escherichia coli O139:H28 (strain E24377A / ETEC): thrB, Homoserine kinase (A7ZH92; by sequence model)
- Escherichia coli O157:H7: thrB, Homoserine kinase (Q8XA82; by sequence model)
- Escherichia coli O157:H7 (strain EC4115 / EHEC): thrB, Homoserine kinase (B5YY97; by sequence model)
- Escherichia coli O17:K52:H18 (strain UMN026 / ExPEC): thrB, Homoserine kinase (B7N7M8; by sequence model)
- Escherichia coli O1:K1 / APEC: thrB, Homoserine kinase (A1A756; by sequence model)
- Escherichia coli O45:K1 (strain S88 / ExPEC): thrB, Homoserine kinase (B7M9R6; by sequence model)
- Escherichia coli O6:H1 (strain CFT073 / ATCC 700928 / UPEC): thrB, Homoserine kinase (Q8FLD8; by sequence model)
- Escherichia coli O6:K15:H31 (strain 536 / UPEC): thrB, Homoserine kinase (Q0TLY6; by sequence model)
- Escherichia coli O7:K1 (strain IAI39 / ExPEC): thrB, Homoserine kinase (B7NHA6; by sequence model)
- Escherichia coli O8 (strain IAI1): thrB, Homoserine kinase (B7M0A0; by sequence model)
- Escherichia coli O81 (strain ED1a): thrB, Homoserine kinase (B7N2U2; by sequence model)
- Escherichia coli O9:H4 (strain HS): thrB, Homoserine kinase (A7ZVW2; by sequence model)
- Escherichia fergusonii (strain ATCC 35469 / DSM 13698 / CCUG 18766 / IAM 14443 / JCM 21226 / LMG 7866 / NBRC 102419 / NCTC 12128 / CDC 0568-73): thrB, Homoserine kinase (B7LWR1; by sequence model)
- Gillisella ampelina (strain ATCC BAA-846 / DSM 112012 / S4) (Agrobacterium vitis): thrB, Homoserine kinase (B9JT39; by sequence model)
- Gloeobacter violaceus (strain ATCC 29082 / PCC 7421): thrB, Homoserine kinase (Q7NLJ6; by sequence model)
- Gluconacetobacter diazotrophicus (strain ATCC 49037 / DSM 5601 / CCUG 37298 / CIP 103539 / LMG 7603 / PAl5): thrB, Homoserine kinase (A9HS91; by sequence model)
- Gluconobacter oxydans (strain 621H) (Gluconobacter suboxydans): thrB, Homoserine kinase (Q5FUH8; by sequence model)
- Granulibacter bethesdensis (strain ATCC BAA-1260 / CGDNIH1): thrB, Homoserine kinase (Q0BQX8; by sequence model)
- Haemophilus influenzae (strain 86-028NP): thrB, Homoserine kinase (Q4QP96; by sequence model)
- Haemophilus influenzae (strain ATCC 51907 / DSM 11121 / KW20 / Rd): thrB, Homoserine kinase (P44504; by sequence model)
- Haemophilus influenzae (strain PittEE): thrB, Homoserine kinase (A5UB54; by sequence model)
- Haemophilus influenzae (strain PittGG): thrB, Homoserine kinase (A5UFQ1; by sequence model)
- Halalkalibacterium halodurans (strain ATCC BAA-125 / DSM 18197 / FERM 7344 / JCM 9153 / C-125) (Bacillus halodurans): thrB, Homoserine kinase (Q9K7E4; by sequence model)
- Haloarcula marismortui (strain ATCC 43049 / DSM 3752 / JCM 8966 / VKM B-1809) (Halobacterium marismortui): thrB, Homoserine kinase (Q5UXG4; by sequence model)
- Halobacterium salinarum (strain ATCC 29341 / DSM 671 / R1): thrB, Homoserine kinase (B0R6D7; by sequence model)
- Halobacterium salinarum (strain ATCC 700922 / JCM 11081 / NRC-1) (Halobacterium halobium): thrB, Homoserine kinase (Q9HP55; by sequence model)
- Haloquadratum walsbyi (strain DSM 16790 / HBSQ001): thrB, Homoserine kinase (Q18F42; by sequence model)
- Halorubrum lacusprofundi (strain ATCC 49239 / DSM 5036 / JCM 8891 / ACAM 34): thrB, Homoserine kinase (B9LS04; by sequence model)
- Halothermothrix orenii (strain H 168 / OCM 544 / DSM 9562): thrB, Homoserine kinase (B8CW89; by sequence model)
- Hamiltonella defensa subsp. Acyrthosiphon pisum (strain 5AT): thrB, Homoserine kinase (C4K7E6; by sequence model)
- Helicobacter hepaticus (strain ATCC 51449 / 3B1): thrB, Homoserine kinase (Q7VHF4; by sequence model)
- Helicobacter pylori (strain ATCC 700392 / 26695) (Campylobacter pylori): thrB, Homoserine kinase (O25690; by sequence model)
- Helicobacter pylori (strain J99 / ATCC 700824) (Campylobacter pylori J99): thrB, Homoserine kinase (Q9ZM48; by sequence model)
- Herminiimonas arsenicoxydans: thrB, Homoserine kinase (A4G1V8; by sequence model)
- Histophilus somni (strain 129Pt) (Haemophilus somnus): thrB, Homoserine kinase (Q0I3T3; by sequence model)
- Histophilus somni (strain 2336) (Haemophilus somnus): thrB, Homoserine kinase (B0UWP6; by sequence model)
- Hyphomonas neptunium (strain ATCC 15444): thrB, Homoserine kinase (Q0C3L9; by sequence model)
- Janthinobacterium sp. (strain Marseille) (Minibacterium massiliensis): thrB, Homoserine kinase (A6SUR4; by sequence model)
- Klebsiella pneumoniae subsp. pneumoniae (strain ATCC 700721 / MGH 78578): thrB, Homoserine kinase (A6T4E3; by sequence model)
- Klebsiella variicola (strain 342) (Klebsiella pneumoniae): thrB, Homoserine kinase (B5Y254; by sequence model)
- Lactiplantibacillus plantarum (strain ATCC BAA-793 / NCIMB 8826 / WCFS1) (Lactobacillus plantarum): thrB, Homoserine kinase (Q88Z08; by sequence model)
- Lactobacillus acidophilus (strain ATCC 700396 / NCK56 / N2 / NCFM): thrB, Homoserine kinase (Q5FJS7; by sequence model)
- Lactobacillus gasseri (strain ATCC 33323 / DSM 20243 / BCRC 14619 / CIP 102991 / JCM 1131 / KCTC 3163 / NCIMB 11718 / NCTC 13722 / AM63): thrB, Homoserine kinase (Q043C5; by sequence model)
- Lactococcus lactis subsp. cremoris (Streptococcus cremoris): thrB, Homoserine kinase (P52991)
- Lactococcus lactis subsp. cremoris (strain MG1363): thrB, Homoserine kinase (A2RKV6; by sequence model)
- Lactococcus lactis subsp. cremoris (strain SK11): thrB, Homoserine kinase (Q02Z13; by sequence model)
- Lactococcus lactis subsp. lactis (strain IL1403) (Streptococcus lactis): thrB, Homoserine kinase (Q9CGD7; by sequence model)
- Leifsonia xyli subsp. xyli (strain CTCB07): thrB, Homoserine kinase (Q6AG73; by sequence model)
- Leuconostoc citreum (strain KM20): thrB, Homoserine kinase (B1MYF2; by sequence model)
- Leuconostoc mesenteroides subsp. mesenteroides (strain ATCC 8293 / DSM 20343 / BCRC 11652 / CCM 1803 / JCM 6124 / NCDO 523 / NBRC 100496 / NCIMB 8023 / NCTC 12954 / NRRL B-1118 / 37Y): thrB, Homoserine kinase (Q03Y28; by sequence model)
- Limosilactobacillus fermentum (strain NBRC 3956 / LMG 18251) (Lactobacillus fermentum): thrB, Homoserine kinase (B2GCV0; by sequence model)
- Listeria innocua serovar 6a (strain ATCC BAA-680 / CLIP 11262): thrB, Homoserine kinase (Q927U8; by sequence model)
- Listeria monocytogenes serotype 4a (strain HCC23): thrB, Homoserine kinase (B8DBG4; by sequence model)
- Listeria monocytogenes serotype 4b (strain CLIP80459): thrB, Homoserine kinase (C1KYW2; by sequence model)
- Listeria monocytogenes serotype 4b (strain F2365): thrB, Homoserine kinase (Q71WN3; by sequence model)
- Listeria monocytogenes serovar 1/2a (strain ATCC BAA-679 / EGD-e): thrB, Homoserine kinase (Q8Y4A6; by sequence model)
- Listeria welshimeri serovar 6b (strain ATCC 35897 / DSM 20650 / CCUG 15529 / CIP 8149 / NCTC 11857 / SLCC 5334 / V8): thrB, Homoserine kinase (A0ALN0; by sequence model)
- Lysinibacillus sphaericus (strain C3-41): thrB, Homoserine kinase (B1HYT4; by sequence model)
- Mannheimia succiniciproducens (strain KCTC 0769BP / MBEL55E): thrB, Homoserine kinase (Q65RV1; by sequence model)
- Mesorhizobium japonicum (strain LMG 29417 / CECT 9101 / MAFF 303099) (Mesorhizobium loti (strain MAFF 303099)): thrB, Homoserine kinase (Q985W2; by sequence model)
- Methanocaldococcus jannaschii (strain ATCC 43067 / DSM 2661 / JAL-1 / JCM 10045 / NBRC 100440) (Methanococcus jannaschii): thrB, Homoserine kinase (Q58504)
- Methanocella arvoryzae (strain DSM 22066 / NBRC 105507 / MRE50): thrB, Homoserine kinase (Q0W2X4; by sequence model)
- Methanococcus aeolicus (strain ATCC BAA-1280 / DSM 17508 / OCM 812 / Nankai-3): thrB, Homoserine kinase (A6UV93; by sequence model)
- Methanococcus maripaludis (strain C5 / ATCC BAA-1333): thrB, Homoserine kinase (A4FZP2; by sequence model)
- Methanococcus maripaludis (strain C6 / ATCC BAA-1332): thrB, Homoserine kinase (A9A802; by sequence model)
- Methanococcus maripaludis (strain C7 / ATCC BAA-1331): thrB, Homoserine kinase (A6VIT5; by sequence model)
- Methanococcus vannielii (strain ATCC 35089 / DSM 1224 / JCM 13029 / OCM 148 / SB): thrB, Homoserine kinase (A6URT1; by sequence model)
